1,6-anhydro-N-acetylmuramate degradation in Edwardsiella ictaluri (strain 93-146)

Class: Amino-sugar metabolism

Member: Anhydro-N-acetylmuramic acid kinase, gene anmK (NT01EI_2099), UniProt C5BE34, EC 2.7.1.170
  1,6-anhydro-N-acetyl-beta-muramate + ATP + H2O = N-acetyl-D-muramate 6-phosphate + ADP + H(+) [RHEA:24952]
  Evidence for the pathway: by sequence model
Member: N-acetylmuramic acid 6-phosphate etherase, gene murQ (NT01EI_0995), UniProt C5BBH3, EC 4.2.1.126
  N-acetyl-D-muramate 6-phosphate + H2O = N-acetyl-D-glucosamine 6-phosphate + (R)-lactate [RHEA:26410]
  Evidence for the pathway: by sequence model
